References for The Sorting Nexin (SNX) Family (TC 8.A.194)
==========================================================

Bhatia, V.K., K.L. Madsen, P.Y. Bolinger, A. Kunding, P. HedegÄrd, U. Gether, and D. Stamou. (2009). Amphipathic motifs in BAR domains are essential for membrane curvature sensing. EMBO. J. 28: 3303-3314.
Chandra, M., B.M. Collins, and L.P. Jackson. (2022). Biochemical basis for an interaction between SNX27 and the flexible SNX1 N-terminus. Adv Biol Regul 83: 100842.
Cozier, G.E., J. Carlton, A.H. McGregor, P.A. Gleeson, R.D. Teasdale, H. Mellor, and P.J. Cullen. (2002). The phox homology (PX) domain-dependent, 3-phosphoinositide-mediated association of sorting nexin-1 with an early sorting endosomal compartment is required for its ability to regulate epidermal growth factor receptor degradation. J. Biol. Chem. 277: 48730-48736.
Ivanov, R., T. Brumbarova, A. Blum, A.M. Jantke, C. Fink-Straube, and P. Bauer. (2014). SORTING NEXIN1 is required for modulating the trafficking and stability of the Arabidopsis IRON-REGULATED TRANSPORTER1. Plant Cell 26: 1294-1307.
Kim, E., Y. Lee, H.J. Lee, J.S. Kim, B.S. Song, J.W. Huh, S.R. Lee, S.U. Kim, S.H. Kim, Y. Hong, I. Shim, and K.T. Chang. (2010). Implication of mouse Vps26b-Vps29-Vps35 retromer complex in sortilin trafficking. Biochem. Biophys. Res. Commun. 403: 167-171.
Simonetti, B., J.L. Daly, and P.J. Cullen. (2023). Out of the ESCPE room: Emerging roles of endosomal SNX-BARs in receptor transport and host-pathogen interaction. Traffic 24: 234-250.
van Weering, J.R., R.B. Sessions, C.J. Traer, D.P. Kloer, V.K. Bhatia, D. Stamou, S.R. Carlsson, J.H. Hurley, and P.J. Cullen. (2012). Molecular basis for SNX-BAR-mediated assembly of distinct endosomal sorting tubules. EMBO. J. 31: 4466-4480.